MNXR164472: reaction in the MetaNetX namespace

Reaction: 2-hydroxy-2-(1H-indol-3-yl)acetonitrile (MNXM1100702) = dehydro(indole-3-yl)acetonitrile (MNXM819105) + H2O (WATER)
Mass and charge balanced.
Compounds:
- 2-hydroxy-2-(1H-indol-3-yl)acetonitrile (MNXM1100702; metacycM:CPD-21441), C10H8N2O, charge 0, SMILES N#CC(O)C1=CNC2=C1C=CC=C2
- dehydro(indole-3-yl)acetonitrile (MNXM819105; metacycM:CPD-21440), C10H6N2, charge 0, SMILES N#C/C=C1\C=NC2=C1C=CC=C2
- H2O (WATER; mnx:WATER), H2O, charge 0, SMILES [H]O[H]

The same reaction in each source database:
- MetaCyc RXN-19837: 2-hydroxy-2-(1H-indol-3-yl)acetonitrile => dehydro(indole-3-yl)acetonitrile + H2O
- ModelSEED rxn42049: 2-hydroxy-2-(1H-indol-3-yl)acetonitrile = H2O + dehydro(indole-3-yl)acetonitrile
